A KEGG ortholog group

Pathways
  Motor proteins (map04814)
  Cytoskeleton in muscle cells (map04820)

Diseases
  Distal arthrogryposis (H00811)
  Trismus-pseudocamptodactyly syndrome (H00872)
  Inclusion body myopathy 3 (H01229)
  Congenital myopathy (H01810)
  Carney complex (H01820)
  Contractures, pterygia, and spondylocarpotarsal fusion syndrome (H02717)

Functional classification
  KEGG Orthology (KO) > Brite Hierarchies > Protein families: signaling and cellular processes > Cytoskeleton proteins
  Cytoskeleton proteins > Eukaryotic cytoskeleton proteins > Actin filaments / Microfilaments > Actin-binding proteins > Myosins

This ortholog is myosin heavy chain 1/2/3/4/8/13/7B/15.
KEGG ortholog K24220
Symbol: MYH1s

Genes in model organisms
  Homo sapiens (human): MYH15, MYH1, MYH2, MYH3, MYH4, MYH8, MYH7B, MYH13
  Mus musculus (house mouse): Myh1, Myh2, Myh3, Myh4, Myh8, Myh13, Myh15, Myh7b
  Rattus norvegicus (rat): Myh13, Myh3, Myh8, Myh1, Myh15, Myh7b, Myh4, Myh2
  Danio rerio (zebrafish): myhb, myhz1.3, myhz1.1l, myha, LOC100537594, myh7ba, LOC108181090, myhz2, myhc4, zgc:66156, myh7bb, myhz1.1, myhz1.2

References
  Weiss A et al. Comparative sequence analysis of the complete human sarcomeric myosin heavy chain family: implications for functional diversity. J Mol Biol 290:61-75 (1999) doi:10.1006/jmbi.1999.2865
